Possible Homo sapiens genes, matched automatically to the figure's text: AHR, MMP1, ARNT

Caption: Summary of the role of AHR ligands in blocking TGFβ induced collagen deposition and myofibroblast formation in Thyroid eye disease. TGFβ signaling induces collagen 1 expression and myofibroblast formation in orbital fibroblasts. However, in the presence of an AHR ligand like FICZ, AHR binds to its ligand and then translocates to the nucleus. There, it heterodimerizes with its binding partner, ARNT. This complex activates transcription of the interstitial collagenase, MMP1. MMP1 is secreted into the extracellular matrix and degrades fibrous collagen in the extracellular space of the orbit.
Paper: The aryl hydrocarbon receptor pathway controls matrix metalloproteinase-1 and collagen levels in human orbital fibroblasts. Elisa Roztocil, et al. Sci Rep. 2020;10:8477. PMC7242326, F9
Pathway figure: Summary of the role of AHR ligands in blocking TGFB induced collagen deposition and myofibroblast formation in Thyroid eye disease
